Curated chemical-gene interactions, Comparative Toxicogenomics Database
Organism: Homo sapiens

The compound results in decreased expression of protein:
- MAPT, SYP (PMID 25150140)
- MMP2, MMP9 (PMID 30394316)
- MCL1 (PMID 34963561)

The compound results in decreased expression of mRNA:
- BDNF-AS, SLC18A1 (PMID 25150140)

The compound results in increased expression of mRNA:
- FOS, NR4A2 (PMID 25150140)

The compound results in increased phosphorylation of protein:
- CREB1 (PMID 25150140)

Interactions in context:
- SREBF2 protein inhibits the reaction [the compound results in decreased expression of MMP2 protein] (PMID 30394316)
- SREBF2 protein inhibits the reaction [the compound results in decreased expression of MMP9 protein] (PMID 30394316)

Effects on cell and tissue processes:
- the compound results in decreased cell migration, in Breast, Cell Line, Tumor (PMID 30394316)
- SREBF2 protein inhibits the reaction [the compound results in decreased cell migration], in Breast, Cell Line, Tumor (PMID 30394316)
- the compound results in decreased cell population proliferation, in Fetus, Lung, Cell Line, Transformed (PMID 25150140)

Compound: naphthol AS-E phosphate (MeSH C495860)
